Reaction catalysed:
- an aliphatic (Z)-desulfo-glucosinolate + 3'-phosphoadenylyl sulfate = a (Z)-omega-(methylsulfanyl)-N-sulfo-alkylhydroximate S-glucoside + adenosine 3',5'-bisphosphate + H(+)
Rhea reactions: an aliphatic (Z)-desulfo-glucosinolate + 3'-phosphoadenylyl sulfate = a (Z)-omega-(methylsulfanyl)-N-sulfo-alkylhydroximate S-glucoside + adenosine 3',5'-bisphosphate + H(+) (RHEA:52724)

Swiss-Prot proteins (2 in 1 organisms):
- Arabidopsis thaliana (Mouse-ear cress): SOT17 (Q9FZ80), SOT18 (Q9C9C9)

This is EC 2.8.2.38, aliphatic desulfoglucosinolate sulfotransferase.
Class: Transferases (EC 2.-.-.-) > Transferring sulfur-containing groups (EC 2.8.-.-) > Sulfotransferases (EC 2.8.2.-)
Comments:
- The enzyme catalyzes the last step in the biosynthesis of aliphatic glucosinolate core structures. cf. EC 2.8.2.24.
